MNXR194478: reaction in the MetaNetX namespace

Reaction: tetracosanoyl-CoA (MNXM1104012) + a sphingoid base (MNXM1364422) = an N-tetracosanoyl-sphingoid base (MNXM1133367) + CoA (MNXM727276)
Not balanced or not checked.
Compounds:
- tetracosanoyl-CoA (MNXM1104012; chebi:65052), C45H78N7O17P3S, charge -4, SMILES CCCCCCCCCCCCCCCCCCCCCCCC(=O)SCCNC(=O)CCNC(=O)[C@H](O)C(C)(C)COP(=O)([O-])OP(=O)([O-])OC[C@H]1O[C@@H](N2C=NC3=C2N=CN=C3N)[C@H](O)[C@@H]1OP(=O)([O-])[O-]
- a sphingoid base (MNXM1364422; chebi:84410), C3H9NO2*, charge 1, SMILES [*][C@@H](O)[C@@H]([NH3+])CO
- an N-tetracosanoyl-sphingoid base (MNXM1133367; chebi:157596), C27H54NO3*, charge 0, SMILES [*][C@@H](O)[C@H](CO)NC(=O)CCCCCCCCCCCCCCCCCCCCCCC
- CoA (MNXM727276; chebi:57287), C21H32N7O16P3S, charge -4, SMILES CC(C)(COP(=O)([O-])OP(=O)([O-])OC[C@H]1O[C@@H](N2C=NC3=C2N=CN=C3N)[C@H](O)[C@@H]1OP(=O)([O-])[O-])[C@@H](O)C(=O)NCCC(=O)NCCS

The same reaction in each source database:
- Rhea 65632: a sphingoid base + tetracosanoyl-CoA = an N-tetracosanoyl-sphingoid base + CoA + H(+)
